Immunomodulatory activity of FTY720P
Sphingosine-1-Phosphate Metabolism and Its Role in the Development of Inflammatory Bowel Disease. Tomasz Wollny, et al. Int J Mol Sci. 2017 Apr;18(4):741. PMC5412326, Figure 3

Immunomodulatory activity of FTY720P. FTY720P as functional antagonist indirectly diminishes STAT-3 signaling by binding to S1PR1 on the cell surface, resulting in the internalization of S1PR1, and preventing S1P from binding to and activating this receptor. Binding of FTY720P to the receptor thus causes the receptor to be sequestered inside the cell, out of reach of S1P. Solid arrows indicate S1P-dependent signaling pathways; dashed arrows indicate the impact of functional antagonist—FTYY720P on signaling pathways. Abbreviations: S1P—sphingosine-1-phosphate; S1PR1—sphingosine-1-phosphate receptor1; FTY720P—fingolimod phosphate (S)-enantiomer; SK—sphingosine kinase; STAT3—signal transducer and activator of transcription 3; NFκB—nuclear factor kappa-light-chain-enhancer of activated B cells; CAC—colitis and cancer; red cross means that this pathway is inhibited.
